RPA2 (replication protein A2)
Homo sapiens, PhosphoSitePlus regulatory sites

Protein type: DNA replication
UniProt: P15927

Modified sites with a known effect (9):
- S4 phosphorylation: ____MWNsGFESYGS | function: molecular association, regulation; intracellular localization; phosphorylation | process: cell cycle regulation; DNA repair, induced; carcinogenesis, inhibited; apoptosis, induced; signaling pathway regulation; transcription, altered; cell growth, altered | protein binding: p53 (induced) | note: regulates phosphorylation of itself and other downstream proteins, regulates ATR signaling | PMID 17035231; 18003706; 18289945; 21731742; 29875999; 30573684; 32989256; 37409248; 38137027
- S8 phosphorylation: MWNSGFEsYGSSSYG | function: molecular association, regulation; intracellular localization; phosphorylation | process: cell cycle regulation; DNA repair, induced; carcinogenesis, inhibited; apoptosis, induced; signaling pathway regulation; transcription, altered; cell growth, altered | protein binding: p53 (induced); WRN (induced) | note: regulates phosphorylation of itself and other downstream proteins, regulates ATR signaling | PMID 17035231; 18003706; 18289945; 21107010; 21731742; 29875999; 30573684; 32989256; 37409248; 38137027
- S11 phosphorylation: SGFESYGsSSYGGAG | function: molecular association, regulation; intracellular localization | process: DNA repair, induced; cell growth, altered | protein binding: WRN (induced) | note: upon replication blockage, WRN and RPA functionally interact ; 7xAlanine mutant has defect in down regulating DNA synthesis following UV treatment. 7xAspartate mutant did not localize to S-phase foci. | PMID 17035231; 21107010
- S12 phosphorylation: GFESYGSsSYGGAGG | function: molecular association, regulation; intracellular localization | process: DNA repair, induced; cell growth, altered | protein binding: WRN (induced) | note: upon replication blockage, WRN and RPA functionally interact ; 7xAlanine mutant has defect in down regulating DNA synthesis following UV treatment. 7xAspartate mutant did not localize to S-phase foci. | PMID 17035231; 21107010
- S13 phosphorylation: FESYGSSsYGGAGGY | function: molecular association, regulation; intracellular localization | process: DNA repair, induced; cell growth, altered | protein binding: WRN (induced) | note: upon replication blockage, WRN and RPA functionally interact ; 7xAlanine mutant has defect in down regulating DNA synthesis following UV treatment. 7xAspartate mutant did not localize to S-phase foci. | PMID 17035231; 21107010
- T21 phosphorylation: YGGAGGYtQSPGGFG | function: molecular association, regulation; intracellular localization; phosphorylation | process: cell cycle regulation; DNA repair, induced; apoptosis, altered; carcinogenesis, inhibited; transcription, altered; cell growth, altered | protein binding: p53 (induced); WRN (induced) | PMID 17035231; 19704001; 19843584; 21107010; 29875999; 32989256; 35078814
- S23 phosphorylation: GAGGYTQsPGGFGSP | function: molecular association, regulation; intracellular localization | process: cell cycle regulation; DNA repair, induced | protein binding: WRN (induced) | PMID 17928296; 19671522; 20154705; 21107010; 26237679
- S29 phosphorylation: QSPGGFGsPAPSQAE | function: molecular association, regulation; intracellular localization | process: cell cycle regulation; DNA repair, induced; transcription, altered | protein binding: p53 (induced); WRN (induced) | PMID 17928296; 19671522; 20154705; 21107010; 21664290; 26237679; 29875999
- S33 phosphorylation: GFGSPAPsQAEKKSR | function: molecular association, regulation; intracellular localization; phosphorylation | process: cell cycle regulation; DNA repair, induced; apoptosis, altered; cell growth, induced; DNA repair, inhibited; cell growth, altered | protein binding: WRN (induced); CDC5L (induced) | PMID 17035231; 19704001; 19843584; 21107010; 21664290; 23684611; 24332808; 24639502; 24876101; 26237679; 28046023; 33870196; 34385259
